methylmercuric chloride (part 4 of 4)
Rattus norvegicus, Comparative Toxicogenomics Database, MeSH C004925

- methylmercuric chloride results in decreased glutathione transferase activity, in Cerebral Cortex (PMID 32061141)
- methylmercuric chloride results in increased glutathione transferase activity, in Kidney (PMID 38308452)
- naringenin inhibits the reaction [methylmercuric chloride results in increased glutathione transferase activity], in Kidney (PMID 38308452)
- Thioctic Acid inhibits the reaction [methylmercuric chloride results in decreased glutathione transferase activity], in Cerebral Cortex (PMID 32061141)
- Bee Venoms affects the reaction [methylmercuric chloride affects grooming behavior] (PMID 34062221)
- methylmercuric chloride affects grooming behavior (PMID 34062221)
- methylmercuric chloride affects immune system process, in Feces (PMID 31918252)
- [methylmercuric chloride affects immune system process] which results in increased abundance of Alitretinoin, in Feces (PMID 31918252)
- [methylmercuric chloride affects immune system process] which results in increased abundance of Tretinoin, in Feces (PMID 31918252)
- [naringenin co-treated with methylmercuric chloride] results in decreased lactate dehydrogenase activity, in Plasma (PMID 38308452)
- [naringenin co-treated with methylmercuric chloride] results in decreased L-aspartate:2-oxoglutarate aminotransferase activity, in Plasma (PMID 38308452)
- methylmercuric chloride results in increased leukocyte migration involved in inflammatory response, in Liver (PMID 38308452)
- methylmercuric chloride results in increased leukocyte migration involved in inflammatory response, in Kidney (PMID 38308452)
- naringenin inhibits the reaction [methylmercuric chloride results in increased leukocyte migration involved in inflammatory response], in Liver (PMID 38308452)
- naringenin inhibits the reaction [methylmercuric chloride results in increased leukocyte migration involved in inflammatory response], in Kidney (PMID 38308452)
- alpha-Linolenic Acid inhibits the reaction [methylmercuric chloride results in increased lipid catabolic process], in Kidney (PMID 22269903)
- alpha-Linolenic Acid inhibits the reaction [methylmercuric chloride results in increased lipid catabolic process], in Liver (PMID 22269903)
- Bee Venoms inhibits the reaction [[methylmercuric chloride affects lipid catabolic process] which results in increased abundance of Malondialdehyde], in Cerebellum (PMID 34062221)
- eleostearic acid inhibits the reaction [methylmercuric chloride results in increased lipid catabolic process], in Liver (PMID 22269903)
- eleostearic acid inhibits the reaction [methylmercuric chloride results in increased lipid catabolic process], in Kidney (PMID 22269903)
- methylmercuric chloride affects lipid catabolic process, in Cerebellum (PMID 34062221)
- [methylmercuric chloride affects lipid catabolic process] which results in increased abundance of Malondialdehyde, in Cerebellum (PMID 34062221)
- methylmercuric chloride results in increased lipid catabolic process, in Plasma (PMID 24024199)
- methylmercuric chloride results in increased lipid catabolic process, in Liver (PMID 22269903)
- methylmercuric chloride results in increased lipid catabolic process, in Kidney (PMID 22269903)
- methylmercuric chloride results in increased lipid catabolic process, in Cerebral Cortex (PMID 28027877)
- methylmercuric chloride results in increased lipid catabolic process, in Brain (PMID 29258870)
- sodium bisulfide inhibits the reaction [methylmercuric chloride results in increased lipid catabolic process], in Cerebral Cortex (PMID 28027877)
- methylmercuric chloride affects lipid metabolic process, in Feces (PMID 31918252)
- [methylmercuric chloride affects lipid metabolic process] which results in decreased abundance of 10-hydroperoxy-8,12-octadecadienoic acid, in Feces (PMID 31918252)
- [methylmercuric chloride affects lipid metabolic process] which results in decreased abundance of 7,8-dihydroxylinoleic acid, in Feces (PMID 31918252)
- [methylmercuric chloride affects lipid metabolic process] which results in decreased abundance of 8-hydroperoxylinoleic acid, in Feces (PMID 31918252)
- [methylmercuric chloride affects lipid metabolic process] which results in decreased abundance of crepenynic acid, in Feces (PMID 31918252)
- [methylmercuric chloride affects lipid metabolic process] which results in decreased abundance of gamma-Linolenic Acid, in Feces (PMID 31918252)
- [methylmercuric chloride affects lipid metabolic process] which results in decreased abundance of methyl 9,10-12,3-diepoxystearate, in Feces (PMID 31918252)
- methylmercuric chloride affects lipid oxidation, in Liver (PMID 38308452)
- methylmercuric chloride affects lipid oxidation, in Kidney (PMID 38308452)
- [methylmercuric chloride affects lipid oxidation] which results in increased abundance of Malondialdehyde, in Liver (PMID 38308452)
- [methylmercuric chloride affects lipid oxidation] which results in increased abundance of Malondialdehyde, in Kidney (PMID 38308452)
- naringenin inhibits the reaction [[methylmercuric chloride affects lipid oxidation] which results in increased abundance of Malondialdehyde], in Liver (PMID 38308452)
- naringenin inhibits the reaction [[methylmercuric chloride affects lipid oxidation] which results in increased abundance of Malondialdehyde], in Kidney (PMID 38308452)
- methylmercuric chloride results in decreased locomotory exploration behavior (PMID 28821999)
- methylmercuric chloride affects lysine catabolic process, in Feces (PMID 31918252)
- methylmercuric chloride results in increased macrophage activation, in Liver, Kupffer Cells (PMID 38308452)
- methylmercuric chloride results in increased mercury ion transport, in Liver (PMID 28536007)
- methylmercuric chloride results in increased mercury ion transport, in Kidney (PMID 28536007)
- [methylmercuric chloride results in increased mercury ion transport] which results in increased uptake of Mercury, in Liver (PMID 28536007)
- [methylmercuric chloride results in increased mercury ion transport] which results in increased uptake of Mercury, in Kidney (PMID 28536007)
- 1,2-bis(2-aminophenoxy)ethane N,N,N',N'-tetraacetic acid acetoxymethyl ester inhibits the reaction [[methylmercuric chloride affects mitochondrial calcium ion homeostasis] which results in increased abundance of Calcium], in Cerebral Cortex, Neurons, Cells, Cultured, Mitochondria (PMID 35678294)
- 2-aminoethoxydiphenyl borate inhibits the reaction [[methylmercuric chloride affects mitochondrial calcium ion homeostasis] which results in increased abundance of Calcium], in Cerebral Cortex, Neurons, Cells, Cultured, Mitochondria (PMID 35678294)
- 4,4'-Diisothiocyanostilbene-2,2'-Disulfonic Acid inhibits the reaction [[methylmercuric chloride affects mitochondrial calcium ion homeostasis] which results in increased abundance of Calcium], in Cerebral Cortex, Neurons, Cells, Cultured, Mitochondria (PMID 35678294)
- methylmercuric chloride affects mitochondrial calcium ion homeostasis, in Cerebral Cortex, Neurons, Cells, Cultured, Mitochondria (PMID 35678294)
- [methylmercuric chloride affects mitochondrial calcium ion homeostasis] which results in increased abundance of Calcium, in Cerebral Cortex, Neurons, Cells, Cultured, Mitochondria (PMID 35678294)
- Procaine inhibits the reaction [[methylmercuric chloride affects mitochondrial calcium ion homeostasis] which results in increased abundance of Calcium], in Cerebral Cortex, Neurons, Cells, Cultured, Mitochondria (PMID 35678294)
- Ruthenium Red inhibits the reaction [[methylmercuric chloride affects mitochondrial calcium ion homeostasis] which results in increased abundance of Calcium], in Cerebral Cortex, Neurons, Cells, Cultured, Mitochondria (PMID 35678294)
- 1,2-bis(2-aminophenoxy)ethane N,N,N',N'-tetraacetic acid acetoxymethyl ester inhibits the reaction [methylmercuric chloride results in increased mitochondrial permeability transition pore complex], in Cerebral Cortex, Neurons, Cells, Cultured, Mitochondria (PMID 35678294)
- methylmercuric chloride results in increased mitochondrial permeability transition pore complex, in Cerebral Cortex, Neurons, Cells, Cultured, Mitochondria (PMID 35678294)
- methylmercuric chloride results in decreased mitochondrion organization, in Cerebral Cortex, Neurons (PMID 27298056)
- Thioctic Acid inhibits the reaction [methylmercuric chloride results in decreased mitochondrion organization], in Cerebral Cortex, Neurons (PMID 27298056)
- methylmercuric chloride results in increased necrotic cell death, in Cerebellum, Purkinje Cells (PMID 34062221)
- methylmercuric chloride results in increased necrotic cell death, in Liver (PMID 38308452)
- methylmercuric chloride results in increased necrotic cell death, in Kidney Tubules, Proximal (PMID 38308452)
- naringenin inhibits the reaction [methylmercuric chloride results in increased necrotic cell death], in Liver (PMID 38308452)
- naringenin inhibits the reaction [methylmercuric chloride results in increased necrotic cell death], in Kidney Tubules, Proximal (PMID 38308452)
- Curcumin inhibits the reaction [methylmercuric chloride results in increased negative regulation of cell population proliferation], in Astrocytes, Cells, Cultured (PMID 31330227)
- methylmercuric chloride results in increased negative regulation of cell population proliferation, in Astrocytes, Cells, Cultured (PMID 31330227)
- methylmercuric chloride results in increased negative regulation of cell population proliferation, in Neocortex, Neurons (PMID 35527009)
- methylmercuric chloride results in increased negative regulation of cell population proliferation, in Hippocampus, Neurons (PMID 35527009)
- NFE2L2 protein promotes the reaction [Curcumin inhibits the reaction [methylmercuric chloride results in increased negative regulation of cell population proliferation]], in Astrocytes, Cells, Cultured (PMID 31330227)
- methylmercuric chloride affects negative regulation of translation, in Brain (PMID 3845956)
- methylmercuric chloride affects neurotransmitter metabolic process, in Feces (PMID 31918252)
- [methylmercuric chloride affects neurotransmitter metabolic process] which affects the abundance of Serine, in Feces (PMID 31918252)
- [methylmercuric chloride affects neurotransmitter metabolic process] which results in decreased abundance of Aspartic Acid, in Feces (PMID 31918252)
- [methylmercuric chloride affects neurotransmitter metabolic process] which results in decreased abundance of Glycine, in Feces (PMID 31918252)
- [methylmercuric chloride affects neurotransmitter metabolic process] which results in decreased abundance of Tyrosine, in Feces (PMID 31918252)
- [methylmercuric chloride affects neurotransmitter metabolic process] which results in increased abundance of gamma-Aminobutyric Acid, in Feces (PMID 31918252)
- [methylmercuric chloride affects neurotransmitter metabolic process] which results in increased abundance of Glutamic Acid, in Feces (PMID 31918252)
- methylmercuric chloride results in increased nitric oxide biosynthetic process, in Plasma (PMID 24024199)
- Bee Venoms inhibits the reaction [[methylmercuric chloride affects nitric oxide metabolic process] which results in increased abundance of Nitric Oxide], in Cerebellum (PMID 34062221)
- methylmercuric chloride affects nitric oxide metabolic process, in Cerebellum (PMID 34062221)
- [methylmercuric chloride affects nitric oxide metabolic process] which results in increased abundance of Nitric Oxide, in Cerebellum (PMID 34062221)
- methylmercuric chloride results in decreased nuclear division, in Hepatocytes (PMID 38308452)
- naringenin inhibits the reaction [methylmercuric chloride results in decreased nuclear division], in Hepatocytes (PMID 38308452)
- methylmercuric chloride results in decreased nuclear membrane organization, in Cerebral Cortex, Neurons (PMID 27298056)
- Thioctic Acid inhibits the reaction [methylmercuric chloride results in decreased nuclear membrane organization], in Cerebral Cortex, Neurons (PMID 27298056)
- 3,4-dihydro-5-(4-(1-piperidinyl)butoxy)-1(2H)-isoquinolinone inhibits the reaction [methylmercuric chloride results in decreased nucleus organization], in Cerebellar Cortex, Neurons, Cells, Cultured (PMID 18627028)
- methylmercuric chloride results in decreased nucleus organization, in Cerebellar Cortex, Neurons, Cells, Cultured (PMID 18627028)
- methylmercuric chloride results in increased positive regulation of apoptotic process, in Liver (PMID 22966415)
- Riluzole inhibits the reaction [methylmercuric chloride results in increased positive regulation of apoptotic process], in Liver (PMID 22966415)
- Curcumin inhibits the reaction [methylmercuric chloride results in increased positive regulation of cytolysis], in Astrocytes, Cells, Cultured (PMID 31330227)
- methylmercuric chloride results in increased positive regulation of cytolysis, in Astrocytes, Cells, Cultured (PMID 31330227)
- exoenzyme C3, Clostridium botulinum inhibits the reaction [methylmercuric chloride results in increased positive regulation of neuron apoptotic process], in Cerebral Cortex, Neurons, Cells, Cultured (PMID 20869980)
- fasudil inhibits the reaction [methylmercuric chloride results in increased positive regulation of neuron apoptotic process], in Cerebral Cortex, Neurons, Cells, Cultured (PMID 20869980)
- methylmercuric chloride results in increased positive regulation of neuron apoptotic process, in Cerebral Cortex, Neurons, Cells, Cultured (PMID 20869980)
- Y 27632 inhibits the reaction [methylmercuric chloride results in increased positive regulation of neuron apoptotic process], in Cerebral Cortex, Neurons, Cells, Cultured (PMID 20869980)
- methylmercuric chloride results in increased positive regulation of neuron death, in Cerebral Cortex, Neurons (PMID 29522201)
- MIR206 inhibits the reaction [methylmercuric chloride results in increased positive regulation of neuron death], in Cerebral Cortex, Neurons (PMID 29522201)
- methylmercuric chloride results in increased positive regulation of p38MAPK cascade, in Hippocampus (PMID 28821999)
- methylmercuric chloride results in decreased positive regulation of peptidyl-serine phosphorylation, in Hippocampus (PMID 28821999)
- [methylmercuric chloride results in decreased positive regulation of peptidyl-serine phosphorylation] which results in decreased phosphorylation of GSK3B protein, in Hippocampus (PMID 28821999)
- [methylmercuric chloride results in decreased positive regulation of peptidyl-serine phosphorylation] which results in decreased phosphorylation of NEFH protein, in Hippocampus (PMID 28821999)
- [methylmercuric chloride results in decreased positive regulation of peptidyl-serine phosphorylation] which results in decreased phosphorylation of NEFM protein, in Hippocampus (PMID 28821999)
- Curcumin inhibits the reaction [methylmercuric chloride results in increased positive regulation of reactive oxygen species biosynthetic process], in Astrocytes, Cells, Cultured (PMID 31330227)
- methylmercuric chloride results in increased positive regulation of reactive oxygen species biosynthetic process, in Astrocytes, Cells, Cultured (PMID 31330227)
- Bee Venoms inhibits the reaction [methylmercuric chloride results in increased protein oxidation], in Cerebellum (PMID 34062221)
- methylmercuric chloride results in increased protein oxidation, in Brain (PMID 29258870)
- methylmercuric chloride results in increased protein oxidation, in Cerebellum (PMID 34062221)
- methylmercuric chloride results in decreased P-type calcium transporter activity, in Cerebral Cortex (PMID 27298056)
- Thioctic Acid inhibits the reaction [methylmercuric chloride results in decreased P-type calcium transporter activity], in Cerebral Cortex (PMID 27298056)
- methylmercuric chloride results in decreased P-type sodium:potassium-exchanging transporter activity, in Cerebral Cortex (PMID 27298056)
- Thioctic Acid inhibits the reaction [methylmercuric chloride results in decreased P-type sodium:potassium-exchanging transporter activity], in Cerebral Cortex (PMID 27298056)
- methylmercuric chloride affects purine nucleotide metabolic process, in Feces (PMID 31918252)
- [methylmercuric chloride affects purine nucleotide metabolic process] which results in decreased abundance of 2'-deoxy-5'-adenosine monophosphate, in Feces (PMID 31918252)
- [methylmercuric chloride affects purine nucleotide metabolic process] which results in decreased abundance of Adenosine, in Feces (PMID 31918252)
- [methylmercuric chloride affects purine nucleotide metabolic process] which results in increased abundance of Deoxyguanosine, in Feces (PMID 31918252)
- [methylmercuric chloride affects purine nucleotide metabolic process] which results in increased abundance of Guanine, in Feces (PMID 31918252)
- [methylmercuric chloride affects purine nucleotide metabolic process] which results in increased abundance of phosphoribosyl-N-formylglycineamide, in Feces (PMID 31918252)
- methylmercuric chloride affects pyrimidine nucleotide metabolic process, in Feces (PMID 31918252)
- [methylmercuric chloride affects pyrimidine nucleotide metabolic process] which results in increased abundance of beta-Alanine, in Feces (PMID 31918252)
- [methylmercuric chloride affects pyrimidine nucleotide metabolic process] which results in increased abundance of Cytosine, in Feces (PMID 31918252)
- [methylmercuric chloride affects pyrimidine nucleotide metabolic process] which results in increased abundance of N-carbamoyl-beta-alanine, in Feces (PMID 31918252)
- [methylmercuric chloride affects pyrimidine nucleotide metabolic process] which results in increased abundance of Uridine Monophosphate, in Feces (PMID 31918252)
- methylmercuric chloride results in increased reactive oxygen species biosynthetic process, in Kidney (PMID 28526320)
- methylmercuric chloride results in increased reactive oxygen species biosynthetic process, in Kidney, Cell Line (PMID 28526320)
- methylmercuric chloride results in increased reactive oxygen species biosynthetic process, in Cerebral Cortex (PMID 27298056)
- methylmercuric chloride results in increased reactive oxygen species biosynthetic process, in Astrocytes, Cells, Cultured (PMID 28736149, 31850806)
- Thioctic Acid inhibits the reaction [methylmercuric chloride results in increased reactive oxygen species biosynthetic process], in Cerebral Cortex (PMID 27298056)
- 6-hydroxy-2,5,7,8-tetramethylchroman-2-carboxylic acid affects the reaction [[methylmercuric chloride affects reactive oxygen species metabolic process] which affects the abundance of Reactive Oxygen Species], in Cerebellum, Astrocytes, Cells, Cultured, Intracellular Space (PMID 36813253)
- Acetylcysteine affects the reaction [[methylmercuric chloride affects reactive oxygen species metabolic process] which affects the abundance of Reactive Oxygen Species], in Cerebellum, Astrocytes, Cells, Cultured, Intracellular Space (PMID 36813253)
- Glutathione affects the reaction [[methylmercuric chloride affects reactive oxygen species metabolic process] which affects the abundance of Reactive Oxygen Species], in Cerebellum, Astrocytes, Cells, Cultured, Intracellular Space (PMID 36813253)
- methylmercuric chloride affects reactive oxygen species metabolic process, in Cerebral Cortex (PMID 32061141)
- methylmercuric chloride affects reactive oxygen species metabolic process, in Cerebellum, Astrocytes, Cells, Cultured, Intracellular Space (PMID 36813253)
- [methylmercuric chloride affects reactive oxygen species metabolic process] which affects the abundance of Reactive Oxygen Species, in Cerebellum, Astrocytes, Cells, Cultured, Intracellular Space (PMID 36813253)
- [methylmercuric chloride affects reactive oxygen species metabolic process] which results in increased abundance of Reactive Oxygen Species, in Cerebral Cortex (PMID 32061141)
- Thioctic Acid inhibits the reaction [[methylmercuric chloride affects reactive oxygen species metabolic process] which results in increased abundance of Reactive Oxygen Species], in Cerebral Cortex (PMID 32061141)
- methylmercuric chloride affects regulation of membrane permeability, in Cerebral Cortex (PMID 28027877)
- sodium bisulfide inhibits the reaction [methylmercuric chloride affects regulation of membrane permeability], in Cerebral Cortex (PMID 28027877)
- 1,2-bis(2-aminophenoxy)ethane N,N,N',N'-tetraacetic acid acetoxymethyl ester inhibits the reaction [methylmercuric chloride affects regulation of mitochondrial membrane potential], in Cerebral Cortex, Neurons, Cells, Cultured, Mitochondria (PMID 35678294)
- methylmercuric chloride affects regulation of mitochondrial membrane potential, in Cerebral Cortex, Neurons, Cells, Cultured, Mitochondria (PMID 35678294)
- 1,2-bis(2-aminophenoxy)ethane N,N,N',N'-tetraacetic acid acetoxymethyl ester inhibits the reaction [methylmercuric chloride results in increased release of cytochrome c from mitochondria], in Cerebral Cortex, Neurons, Cells, Cultured, Mitochondria (PMID 35678294)
- methylmercuric chloride results in increased release of cytochrome c from mitochondria, in Cerebral Cortex (PMID 28027877)
- methylmercuric chloride results in increased release of cytochrome c from mitochondria, in Cerebral Cortex, Neurons, Cells, Cultured, Mitochondria (PMID 35678294)
- sodium bisulfide inhibits the reaction [methylmercuric chloride results in increased release of cytochrome c from mitochondria], in Cerebral Cortex (PMID 28027877)
- methylmercuric chloride results in increased response to oxidative stress, in Cerebral Cortex (PMID 22966415)
- Riluzole inhibits the reaction [methylmercuric chloride results in increased response to oxidative stress], in Cerebral Cortex (PMID 22966415)
- methylmercuric chloride results in decreased RNA biosynthetic process, in Cerebral Cortex (PMID 28027877)
- sodium bisulfide inhibits the reaction [methylmercuric chloride results in decreased RNA biosynthetic process], in Cerebral Cortex (PMID 28027877)
- Bee Venoms affects the reaction [methylmercuric chloride results in decreased sensory perception of sound] (PMID 34062221)
- methylmercuric chloride affects sensory perception of sound (PMID 34062221)
- methylmercuric chloride affects sensory processing, in Feces (PMID 31918252)
- [methylmercuric chloride affects sensory processing] which results in increased abundance of Inosine Monophosphate, in Feces (PMID 31918252)
- [methylmercuric chloride affects sensory processing] which results in increased abundance of malic acid, in Feces (PMID 31918252)
- alpha-Linolenic Acid inhibits the reaction [methylmercuric chloride results in decreased superoxide dismutase activity], in Liver (PMID 22269903)
- alpha-Linolenic Acid inhibits the reaction [methylmercuric chloride results in decreased superoxide dismutase activity], in Kidney (PMID 22269903)
- eleostearic acid inhibits the reaction [methylmercuric chloride results in decreased superoxide dismutase activity], in Liver (PMID 22269903)
- eleostearic acid inhibits the reaction [methylmercuric chloride results in decreased superoxide dismutase activity], in Kidney (PMID 22269903)
- methylmercuric chloride results in decreased superoxide dismutase activity, in Liver (PMID 22269903)
- methylmercuric chloride results in decreased superoxide dismutase activity, in Kidney (PMID 22269903)
- methylmercuric chloride results in decreased superoxide dismutase activity, in Cerebral Cortex (PMID 27298056)
- methylmercuric chloride results in increased superoxide dismutase activity, in Kidney (PMID 38308452)
- naringenin inhibits the reaction [methylmercuric chloride results in increased superoxide dismutase activity], in Kidney (PMID 38308452)
- Thioctic Acid inhibits the reaction [methylmercuric chloride results in decreased superoxide dismutase activity], in Cerebral Cortex (PMID 27298056)
- Bee Venoms affects the reaction [methylmercuric chloride affects swimming behavior] (PMID 34062221)
- methylmercuric chloride affects swimming behavior (PMID 34062221)
- sodium bisulfide inhibits the reaction [methylmercuric chloride results in decreased thioredoxin-disulfide reductase activity], in Cerebral Cortex (PMID 28027877)
- methylmercuric chloride affects tryptophan metabolic process, in Feces (PMID 31918252)
- [methylmercuric chloride affects tryptophan metabolic process] which results in increased abundance of xanthurenic acid, in Feces (PMID 31918252)
- methylmercuric chloride affects urate metabolic process, in Feces (PMID 31918252)
- [methylmercuric chloride affects urate metabolic process] which results in increased abundance of Uric Acid, in Feces (PMID 31918252)
- methylmercuric chloride affects urea metabolic process, in Plasma (PMID 38308452)
- [methylmercuric chloride affects urea metabolic process] which results in increased abundance of Urea, in Plasma (PMID 38308452)
- naringenin inhibits the reaction [[methylmercuric chloride affects urea metabolic process] which results in increased abundance of Urea], in Plasma (PMID 38308452)
- methylmercuric chloride results in increased vacuole organization, in Kidney Tubules, Proximal (PMID 38308452)
